RNF2 (ring finger protein 2)
Signalling relations curated in SPIKE. Organism: Homo sapiens.

Member of: BCOR (complex); PRC1 (complex); H2A ubiquitin ligase (complex)
Upstream: BMI1 activates (+) the regulation of H2A by RNF2 by physical interaction, acting on RNF2 [Wei 2006, PMID 16751658]
Downstream: RNF2 inhibits (-) H2AZ1 by ubiquitination [Sarcinella 2007, PMID 17636032]
Downstream: RNF2 inhibits (-) H2A by ubiquitination, acting on H2AZ1 [Wang 2004, PMID 15386022]
Downstream: RNF2 activates (+) H2AC20 by ubiquitination [Bergink 2006, PMID 16702407]
Interacts with: SUMO2 (Y2H) [PMID 17145710]; ABCB1 (Y2H) [PMID 17145710]; BMI1 [PMID 16710298, 20068231]; CBX8 [PMID 17332741]; CBX4 (IP) [PMID 16169070]; TFCP2 (IP) [PMID 16713569]